Beta-alanine:pyruvate transaminase omega-amino acid--pyruvate transaminase (bauA, PA0132); also called oapT

Organism: Pseudomonas aeruginosa PAO1
Location: Cytoplasmic
General function: cellular amino acid metabolic process, beta-alanine biosynthetic process
Specific function: pyridoxal phosphate binding, catalytic activity, transaminase activity

Gene Ontology:
Function: pyridoxal phosphate binding; catalytic activity; transaminase activity
Process: cellular amino acid metabolic process; beta-alanine biosynthetic process